RPL18 (ribosomal protein L18)
Signalling relations curated in SPIKE. Organism: Homo sapiens.

Member of: Ribosomal proteins (family); 60S ribosomal complex (complex)
Interacts with: MAP3K1 (Y2H) [PMID 14743216, 17145710]; ACTB (Y2H) [PMID 17145710]; NFKB2 (Y2H) [PMID 14743216, 17145710]; ADRM1 (IP) [PMID 16713569]; MAP3K14 (Y2H) [PMID 14743216, 17145710]; GRB2 (Y2H) [PMID 17145710]; PA2G4 (Y2H) [PMID 17145710]; RELA (Y2H) [PMID 14743216, 17145710]